PHF14 (Homo sapiens): relations recorded in Comparative Toxicogenomics Database
Pathway Commons computed the links between genes from records about chemicals. Many just mean that two genes share a chemical or a treatment in the cited papers.

PHF14 is affected by 2-methylcholine [PMID 21179406]; CGP 52608 [PMID 28238834]; Cuprizon [PMID 34122009]; FR900359 [PMID 37730182]; N(alpha)-methyl-L-tryptophan [PMID 31054353]; Resveratrol [PMID 23557933, 25311616]; acrolein [PMID 32699268]; aflatoxin B1 [PMID 30157460]; all-trans-retinoic acid [PMID 33167477]; alpha-pinene [PMID 32699268]; aristolochic acid A [PMID 33212167]; atrazine [PMID 22378314]; benzatropine [PMID 34122009]; benzo[a]pyrene diol epoxide I [PMID 19150397]; bisphenol A [PMID 31601247, 31629898]; caffeine [PMID 35688186]; clorgyline [PMID 19691856]; clozapine [PMID 34122009]; cobalt dichloride [PMID 19320972]; copper(II) sulfate [PMID 19549813]; coumarin [PMID 35688186]; dicrotophos [PMID 28302478]; genistein [PMID 15256057]; methyl methanesulfonate [PMID 23649840]; ozone [PMID 32699268].
PHF14 is affected by paracetamol [PMID 21420995, 22230336, 26690555, 33387578]; phenol red [PMID 31629898]; quercetin [PMID 21632981]; sodium arsenite [PMID 28589171]; temozolomide [PMID 31758290]; testosterone enanthate [PMID 17440010]; trichostatin A [PMID 24935251, 28542535]; valproic acid [PMID 23179753, 25979313, 27188386, 28001369]; volatile organic compound [PMID 32699268].
PHF14 is in a complex with RORA.